Organism: Salmonella enteritidis PT4 (strain P125109)

Member: Glycerol-3-phosphate acyltransferase, gene plsY (SEN3049), UniProt B5QZ43, EC 2.3.1.15, 2.3.1.n5
  sn-glycerol 3-phosphate + an acyl-CoA = a 1-acyl-sn-glycero-3-phosphate + CoA [RHEA:15325]
  a fatty acyl-[ACP] + sn-glycerol 3-phosphate = a 1-acyl-sn-glycero-3-phosphate + holo-[ACP] [RHEA:42300]
  Location: Cell inner membrane; Multi-pass membrane protein
  Evidence for the pathway: by sequence model

Pathway: phospholipid metabolism (lipid metabolism) in Salmonella enteritidis PT4 (strain P125109).
